Protoporphyrin-IX biosynthesis in Synechococcus sp. (strain CC9605)

Class: Porphyrin-containing compound metabolism

Sub-pathway: 5-aminolevulinate from L-glutamyl-tRNA(Glu)
Step 1 of 2: Glutamyl-tRNA reductase, gene hemA (Syncc9605_1254), UniProt Q3AK73, EC 1.2.1.70
  (S)-4-amino-5-oxopentanoate + tRNA(Glu) + NADP(+) = L-glutamyl-tRNA(Glu) + NADPH + H(+) [RHEA:12344]
  Evidence for the pathway: by sequence model
Step 2 of 2: Glutamate-1-semialdehyde 2,1-aminomutase, gene hemL (Syncc9605_0659), UniProt Q3ALU9, EC 5.4.3.8
  (S)-4-amino-5-oxopentanoate = 5-aminolevulinate [RHEA:14265]
  Cofactors: pyridoxal 5'-phosphate
  Location: Cytoplasm
  Evidence for the pathway: by sequence model

Sub-pathway: coproporphyrinogen-III from 5-aminolevulinate
Step 2 of 4: Porphobilinogen deaminase, gene hemC (Syncc9605_0679), UniProt Q3ALS9, EC 2.5.1.61
  4 porphobilinogen + H2O = hydroxymethylbilane + 4 NH4(+) [RHEA:13185]
  Cofactors: dipyrromethane
  Function: Tetrapolymerization of the monopyrrole PBG into the hydroxymethylbilane pre-uroporphyrinogen in several discrete steps.
  Evidence for the pathway: by sequence model
Step 4 of 4: Uroporphyrinogen decarboxylase, gene hemE (Syncc9605_1017), UniProt Q3AKV7, EC 4.1.1.37
  uroporphyrinogen III + 4 H(+) = coproporphyrinogen III + 4 CO2 [RHEA:19865]
  Location: Cytoplasm
  Function: Catalyzes the decarboxylation of four acetate groups of uroporphyrinogen-III to yield coproporphyrinogen-III.
  Evidence for the pathway: by sequence model

Sub-pathway: protoporphyrinogen-IX from coproporphyrinogen-III (O2 route)
Step 1 of 1: Oxygen-dependent coproporphyrinogen-III oxidase, gene hemF (Syncc9605_0403), UniProt Q3AMK3, EC 1.3.3.3
  coproporphyrinogen III + O2 + 2 H(+) = protoporphyrinogen IX + 2 CO2 + 2 H2O [RHEA:18257]
  Cofactors: a divalent metal cation
  Location: Cytoplasm
  Function: Involved in the heme and chlorophyll biosynthesis. Catalyzes the aerobic oxidative decarboxylation of propionate groups of rings A and B of coproporphyrinogen-III to yield the vinyl groups in protoporphyrinogen-IX.
  Evidence for the pathway: by sequence model
